A compound

[Properties]
* Formula: C15H12O6
* Exact mass: 288.0634
* Mol weight: 288.25

[Reactions]
* Naringenin + 2-Oxoglutarate + Oxygen <=> this compound + Succinate + CO2 (R02444, EC 1.14.11.9)
* cis-3,4-Leucopelargonidin + NADP+ <=> this compound + NADPH + H+ (R03123, EC 1.1.1.219)
* this compound + [Reduced NADPH---hemoprotein reductase] + Oxygen <=> Taxifolin + [Oxidized NADPH---hemoprotein reductase] + H2O (R03124, EC 1.14.14.81, 1.14.14.82)
* this compound + 2 [Reduced NADPH---hemoprotein reductase] + 2 Oxygen <=> Dihydromyricetin + 2 [Oxidized NADPH---hemoprotein reductase] + 2 H2O (R03125, EC 1.14.14.81)
* this compound + 2-Oxoglutarate + Oxygen <=> Kaempferol + Succinate + CO2 + H2O (R03126, EC 1.14.20.6)
* cis-3,4-Leucopelargonidin + 2-Oxoglutarate + Oxygen <=> this compound + Succinate + CO2 + H2O (R06540, EC 1.14.20.4)
* Kaempferol <=> this compound (R13068)
* this compound + NADH + H+ <=> 2-Hydroxy-1-(2,4,6-trihydroxyphenyl)-3-(4-hydroxyphenyl)propan-1-one + NAD+ (R13071)
* this compound <=> Maesopsin (R13084)

[Pathways]
* Flavonoid biosynthesis (map00941)
* Degradation of flavonoids (map00946)
* Biosynthesis of phenylpropanoids (map01061)
* Metabolic pathways (map01100)
* Biosynthesis of secondary metabolites (map01110)

[Modules]
* Flavonoid biosynthesis, naringenin => pelargonidin (M00138)

[Classification]
* Lipids > PK  Polyketides > PK12 Flavonoids > PK1214 Flavanones
* Phytochemical compounds > Flavonoids > Flavonoids > Dihyroflavonols

Name of this compound: Dihydrokaempferol
KEGG compound C00974
Also called: Aromadendrin; (+)-Dihydrokaempferol; (+)-Aromadendrin

[Cross-references]
* CAS: 480-20-6
* PubChem: 4223
* ChEBI: 15401
* LIPIDMAPS: LMPK12140720
* KNApSAcK: C00007234
* NIKKAJI: J12.461C
